Organism: Thioalkalivibrio sulfidiphilus (strain HL-EbGR7)

Member: Thiazole synthase, gene thiG (Tgr7_3236), UniProt B8GQT0, EC 2.8.1.10
  [ThiS sulfur-carrier protein]-C-terminal-Gly-aminoethanethioate + 2-iminoacetate + 1-deoxy-D-xylulose 5-phosphate = [ThiS sulfur-carrier protein]-C-terminal Gly-Gly + 2-[(2R,5Z)-2-carboxy-4-methylthiazol-5(2H)-ylidene]ethyl phosphate + 2 H2O + H(+) [RHEA:26297]
  Location: Cytoplasm
  Function: Catalyzes the rearrangement of 1-deoxy-D-xylulose 5-phosphate (DXP) to produce the thiazole phosphate moiety of thiamine. Sulfur is provided by the thiocarboxylate moiety of the carrier protein ThiS. In vitro, sulfur can be provided by H(2)S.
  Evidence for the pathway: by sequence model

Sub-pathway: thiamine phosphate from 4-amino-2-methyl-5-diphosphomethylpyrimidine and 4-methyl-5-(2-phosphoethyl)-thiazole
Step 1 of 1: Thiamine-phosphate synthase, gene thiE (Tgr7_2420), UniProt B8GLE3, EC 2.5.1.3
  2-[(2R,5Z)-2-carboxy-4-methylthiazol-5(2H)-ylidene]ethyl phosphate + 4-amino-2-methyl-5-(diphosphooxymethyl)pyrimidine + 2 H(+) = thiamine phosphate + CO2 + diphosphate [RHEA:47844]
  2-(2-carboxy-4-methylthiazol-5-yl)ethyl phosphate + 4-amino-2-methyl-5-(diphosphooxymethyl)pyrimidine + 2 H(+) = thiamine phosphate + CO2 + diphosphate [RHEA:47848]
  4-methyl-5-(2-phosphooxyethyl)-thiazole + 4-amino-2-methyl-5-(diphosphooxymethyl)pyrimidine + H(+) = thiamine phosphate + diphosphate [RHEA:22328]
  Cofactors: Mg(2+)
  Function: Condenses 4-methyl-5-(beta-hydroxyethyl)thiazole monophosphate (THZ-P) and 2-methyl-4-amino-5-hydroxymethyl pyrimidine pyrophosphate (HMP-PP) to form thiamine monophosphate (TMP).
  Evidence for the pathway: by sequence model

Pathway: thiamine diphosphate biosynthesis (cofactor biosynthesis) in Thioalkalivibrio sulfidiphilus (strain HL-EbGR7).
